Pathophysiology of liver failure in abdominal sepsis
Biomimetic Targeted Drug Delivery for Liver Failure in Abdominal Sepsis: Focus on Autologous Erythrocyte Ghosts. Kulzhan Berikkhanova, et al. Int J Mol Sci. 2026 Jun;27(11). PMC13256875, F1

Pathophysiology of liver failure in abdominal sepsis. PAMPs and DAMPs from infection and tissue injury activate TLR/NF-κB and NLRP3 inflammasome pathways in hepatocytes and Kupffer cells, causing pyroptosis, cytokine release, oxidative stress, and immune imbalance, which together drive sinusoidal endothelial injury, hepatocellular dysfunction, and impaired hepatic clearance (created in BioRender. Inuwa, I. (2026) https://BioRender.com/5i2sske, accessed on 7 May 2026). Abbreviations: ROS, reactive oxygen species; TNF-α, tumor necrosis factor-alpha; IL-1β, interleukin-1 beta; PAMPs, pathogen-associated molecular patterns; DAMPs, damage-associated molecular patterns; TLRs, trigger toll-like receptors; NLRs, nucleotide-binding oligomerization domain-like receptors; NF-κB, nuclear factor kappa-light-chain-enhancer of activated B cells; NLRP3, nucleotide-binding oligomerization domain-like receptor protein 3; LPS, lipopolysaccharides
